MNXR195148: peptidylprolyl isomerase

Reaction: PPIL1-nSKIP complex = nSKIP + PPIL1
Not balanced or not checked.
EC numbers: 5.2.1.8 (peptidylprolyl isomerase)

The same reaction in each source database:
- SABIO-RK 15762: nSKIP + PPIL1 = PPIL1-nSKIP complex
